chlorophyll a biosynthesis II

Organisms with evidence: Arabidopsis thaliana col
Source: MetaCyc

Reactions in order:
1. 3,8-divinyl chlorophyllide a + NADPH + H+ => chlorophyllide a + NADP+ (EC 1.3.1.75; RXN-5286)
   enzyme: 3,8-divinyl-chlorophyllide 8-vinyl reductase [Arabidopsis thaliana], encoded by DVR (At5g18660)
   enzyme: 3,8-divinyl chlorophyllide a 8-vinyl-reductase (NADPH) [Chlorobaculum tepidum], encoded by bciA (Q8KDI7); cofactors: Mg2+
2. H+ + chlorophyllide a + geranylgeranyl diphosphate => geranylgeranyl chlorophyll a + diphosphate (EC 2.5.1.62; RXN-7663)
   enzyme: chlorophyllide-a:geranyl-geranyl diphosphate geranyl-geranyl transferase [Arabidopsis thaliana], encoded by CHLG (At3g51820)
3. geranylgeranyl chlorophyll a + NADPH + H+ => dihydrogeranylgeranyl chlorophyll a + NADP+ (EC 1.3.1; RXN-7664)
   enzyme: geranylgeranyl-chlorophyll a reductase [Arabidopsis thaliana], encoded by CHLP (At1g74470); located in chloroplast
4. dihydrogeranylgeranyl chlorophyll a + NADPH + H+ => tetrahydrogeranylgeranyl chlorophyll a + NADP+ (EC 1.3.1; RXN-7665)
   enzyme: dihydrogeranylgeranyl-chlorophyll a reductase [Arabidopsis thaliana], encoded by CHLP (At1g74470); located in chloroplast
5. tetrahydrogeranylgeranyl chlorophyll a + NADPH + H+ => chlorophyll a + NADP+ (EC 1.3.1; RXN-7666)
   enzyme: tetrahydrogeranylgeranyl-chlorophyll a reductase [Arabidopsis thaliana], encoded by CHLP (At1g74470); located in chloroplast

Genes (4): DVR, bciA, CHLG, CHLP

Identifier: PWY-5064
Pathway class: Chlorophyll a Biosynthesis
Linked pathways: geranylgeranyl diphosphate -> geranylgeranyl diphosphate biosynthesis
Expected taxonomic range: Viridiplantae
References: PMID 9492312

Summary:
General Background

Chlorophyll is a green photosynthetic pigment found in photosynthetic plants, algae, and bacteria. Its name is derived from ancient Greek: chloros = green and phyllon = leaf. Chlorophyll functions as the main light harvesting pigment in photosynthesis, capturing photons and transfering them to the reaction centers. Chlorophyll absorbs mostly in the blue and, to a lesser extent, red portions of the electromagnetic spectrum, hence its intense green color. There are several variants of chlorophyll ( chlorophyll a, chlorophyll a', chlorophyll b, chlorophyll b', chlorophyll c1, chlorophyll c2, chlorophyll d, chlorophyll d', chlorophyll f and chlorophyll f').

About This Pathway

Chlorophyll a and chlorophyll b (Chlb) are esterified by a phytol side chain. The esterification of the side chain is the last step in the chlorophyll biosynthesis pathway.

It has been shown that the enzyme that is responsible for the esterification, EC 2.5.1.62, chlorophyll synthase, can attach either a phytol chain (see chlorophyll a biosynthesis I) or a geranylgeriol side chain (in both cases a diphosphate form is used by the enzyme). In the latter case, the geranylgeraniol side chain is reduced after the esterification by EC 1.3.1.83, geranylgeranyl diphosphate reductase, producing a phytyl side chain in three steps [PMID 9492312].
